Pathway figure: Role of NO/VASP Signaling Pathway against Obesity-Related Inflammation and Insulin Resistance
Paper: Role of NO/VASP Signaling Pathway against Obesity-Related Inflammation and Insulin Resistance. Yu Mi Kang, et al. Diabetes Metab J. 2017 Apr;41(2):89-95. PMC5409001, F2
Candidate Homo sapiens genes, from OCR of the figure and alias matching: AKT1, PDE3B, NFKB1, IRS1, PDE4B, PDE10A, AKT2, NT5C2, PDE8B, NOS3, PDE4A, AKT3, SGCB, TYR, PDE4D, PDE4C, PDE7B, PDE2A, PDE3A, PDE6A, PDE1C, PDE6C, PDE11A, VASP, PRKG1, PDE1B, PDE6B, PDE7A, PDE1A, PDE9A, PDE8A

Caption: . Proposed effect of vasodilatory-stimulated phosphoprotein (VASP) on insulin resistance and inflammatory signaling in multiple organs. Nitric oxide (NO)/cyclic guanosine monophosphate (cGMP) pathway activates VASP, which inhibits nuclear factor-κB (NF-κB) activation; thereby, further inhibiting downstream inflammatory processes and enhancing insulin sensitivity. The schematic end-result of NO/cGMP/VASP signaling suggests its role against cardiometabolic disorders such as metabolic syndrome, type 2 diabetes mellitus, and cardiovascular diseases. Adapted from Cheng et al. [], with permission from The American Physiological Society. HF, high-fat; sGC, soluble guanylyl cyclase; PDE, phosphodiesterase; PKG, cGMP-dependent protein kinase; IRS1, insulin receptor substrate 1; p-AKT, phospho-Akt; p-eNOS, phospho-endothelial nitric oxide synthase.
